M-AAA protease complex, AFG3L2-SPG7 variant
Type: complex
Organism: Homo sapiens
Identifier: SIGNOR-C736
Members: AFG3L2, SPG7

Curated causal relations that act on it:
AFG3L2 (Mitochondrial inner membrane m-AAA protease component AFG3L2) is a component of M-AAA protease complex, AFG3L2-SPG7 variant (complex).
  Evidence (PMID 38012514; Homo sapiens): AFG3L2 is a mitochondrial ATPase associated with diverse cellular activities (AAA) protease, which is found in the inner membrane of mitochondria [10]. It can function solely as a homo-hexamer or in combination with a protease, paraplegin (encoded by SPG7), in the form of a hetero-hexamer

SPG7 (Mitochondrial inner membrane m-AAA protease component paraplegin) is a component of M-AAA protease complex, AFG3L2-SPG7 variant (complex).
  Evidence (PMID 38012514; Homo sapiens): AFG3L2 is a mitochondrial ATPase associated with diverse cellular activities (AAA) protease, which is found in the inner membrane of mitochondria [10]. It can function solely as a homo-hexamer or in combination with a protease, paraplegin (encoded by SPG7), in the form of a hetero-hexamer